methionine transaminase
Rhea reaction RHEA:31763

Enzyme classification: EC 2.6.1.88, methionine transaminase
Equation: a 2-oxocarboxylate + L-methionine = 4-methylsulfanyl-2-oxobutanoate + an L-alpha-amino acid
Left side:
- a 2-oxocarboxylate [2-oxo monocarboxylic acid anion]: CHEBI:35179; formula C2O3R, charge -1; SMILES [1*]C(=O)C(=O)[O-]
- L-methionine [L-methionine zwitterion]: CHEBI:57844; formula C5H11NO2S, charge 0; SMILES CSCC[C@H]([NH3+])C(=O)[O-]
Right side:
- 4-methylsulfanyl-2-oxobutanoate [4-methylthio-2-oxobutanoate]: CHEBI:16723; formula C5H7O3S, charge -1; SMILES CSCCC(=O)C(=O)[O-]
- an L-alpha-amino acid [L-α-amino acid zwitterion]: CHEBI:59869; formula C2H4NO2R, charge 0; SMILES *[C@H]([NH3+])C(=O)[O-]
Reaction SMILES (left to right): [1*]C(=O)C(=O)[O-].CSCC[C@H]([NH3+])C(=O)[O-]>>CSCCC(=O)C(=O)[O-].*[C@H]([NH3+])C(=O)[O-]
Status: approved, chemically balanced.
Gene Ontology function: GO:0010326 L-methionine:oxo-acid transaminase activity
Cross-references: MetaCyc R15-RXN; Reactome R-HSA-1237102.5; KEGG R08618; EcoCyc R15-RXN
General form of 3 reaction(s):
- glyoxylate + L-methionine = 4-methylsulfanyl-2-oxobutanoate + glycine (RHEA:22884)
- L-methionine + 2-oxoglutarate = 4-methylsulfanyl-2-oxobutanoate + L-glutamate (RHEA:25796)
- an aromatic L-alpha-amino acid + 4-methylsulfanyl-2-oxobutanoate = an aromatic oxo-acid + L-methionine (RHEA:47800)

Enzymes curated in Swiss-Prot (6 proteins, 3 organisms):
- Arabidopsis thaliana (Mouse-ear cress): ISS1, Aromatic aminotransferase ISS1 (Q9C969; experimental; PMID:23377040, PMID:26163189); BCAT4, Methionine aminotransferase BCAT4 (Q9LE06; experimental; PMID:17056707, PMID:18318836); BCAT3, Branched-chain-amino-acid aminotransferase 3, chloroplastic (Q9M401; experimental; PMID:18162591)
- Escherichia coli (strain K12): ybdL, Methionine aminotransferase (P77806; experimental; PMID:15280032)
- Saccharomyces cerevisiae (strain ATCC 204508 / S288c) (Baker's yeast): BAT1, Branched-chain-amino-acid aminotransferase, mitochondrial (P38891; physiological direction right-to-left; curator inference; PMID:18625006); BAT2, Branched-chain-amino-acid aminotransferase, cytosolic (P47176; physiological direction right-to-left; curator inference; PMID:18625006)

Literature: PMID:15280032, PMID:10074065, PMID:17056707
